Organism: Homo sapiens

Ligands in cell-cell communication lists:
1. Adenosine triphosphate: listed by MEBOCOST, MetaLinksDB; metabolite receptor; metabolite activation; score 971; PMID 24335194
2. ADP: listed by MetaLinksDB; metabolite activation; score 820
3. CDH5 (Cadherin-5): listed by NicheNet v1; predicted
4. Uridine 5'-diphosphate: listed by MetaLinksDB; metabolite activation; score 817
5. Uridine triphosphate: listed by MetaLinksDB; metabolite activation; score 842

Receptor: P2RX6
Protein name: P2X purinoceptor 6